Organism: Homo sapiens

Receptors in cell-cell communication lists:
- IL1R1 (Interleukin-1 receptor type 1): listed by Baccin 2019 (via LIANA), CellTalkDB, Cellinker (via LIANA), ConnectomeDB2025, EMBRACE (via LIANA), Guide to Pharmacology (via LIANA), ICELLNET (via LIANA), ICELLNET v2, LRdb, NicheNet v1, NicheNet v2, OmniPath ligrecextra, Pavlicev 2017, Ramilowski 2015, Raredon 2019, connectomeDB2020, iTALK; Cytokine: IL1 family; secreted ligand; literature supported; inhibition; cytokine; Interleukins; PMID 20959797, 24332029, 11641511, 9062194, 7589429, 8142597, 33961781, 2876877, 17145710
- IL1R2 (Interleukin-1 receptor type 2): listed by Baccin 2019 (via LIANA), CellTalkDB, Cellinker (via LIANA), ConnectomeDB2025, EMBRACE (via LIANA), ICELLNET (via LIANA), ICELLNET v2, LRdb, NicheNet v1, NicheNet v2, OmniPath ligrecextra, Pavlicev 2017, Ramilowski 2015, Raredon 2019, connectomeDB2020, iTALK; Cytokine: IL1 family; secreted ligand; literature supported; stimulation; cytokine; Interleukins; PMID 20959797, 24332029, 1834644, 7878046, 1833184
- IL1RL2 (Interleukin-1 receptor-like 2): listed by CellTalkDB, EMBRACE (via LIANA), LIANA consensus, LRdb, NicheNet v2, OmniPath ligrecextra, Ramilowski 2015, iTALK; putative; cytokine; PMID 22047735
- IL1B+IL1R1+IL1RAP: listed by CellPhoneDB (via LIANA), OmniPath ligrecextra
- IL1B+IL1R2+IL1RAP: listed by CellPhoneDB (via LIANA), OmniPath ligrecextra
- IL1RAP (Interleukin-1 receptor accessory protein): listed by Guide to Pharmacology (via LIANA), OmniPath ligrecextra; inhibition
- IL2RA (Interleukin-2 receptor subunit alpha): listed by Guide to Pharmacology (via LIANA), OmniPath ligrecextra; inhibition
- IL2RB (Interleukin-2 receptor subunit beta): listed by Guide to Pharmacology (via LIANA), OmniPath ligrecextra; inhibition
- IL2RG (Cytokine receptor common subunit gamma): listed by Guide to Pharmacology (via LIANA), OmniPath ligrecextra; inhibition
- IL1A (Interleukin-1 alpha): listed by OmniPath ligrecextra; inhibition
- IL1B (Interleukin-1 beta): listed by OmniPath ligrecextra; inhibition
- IL1R1+IL1RAP: listed by CellPhoneDB v5; Signaling by Interleukin; ligand-receptor; inhibitory
- IL1R2+IL1RAP: listed by CellPhoneDB v5; Signaling by Interleukin; ligand-receptor; inhibitory

Ligand: IL1RN
Protein name: Interleukin-1 receptor antagonist protein